MNXR173459: R06074

Reaction: trans,octacis-decaprenylphospho-beta-D-mannose = trans,octa-cis-decaprenyl phosphate + 1,6-alpha-D-Mannosyloligosaccharide
Not balanced or not checked.
Compounds:
- trans,octacis-decaprenylphospho-beta-D-mannose (MNXM1369515; metacycM:BETA-D-MANNOSYLPHOSPHODECAPRENOL), C56H92O9P, charge -1, SMILES CC(C)=CCC/C(C)=C/CC/C(C)=C\CC/C(C)=C\CC/C(C)=C\CC/C(C)=C\CC/C(C)=C\CC/C(C)=C\CC/C(C)=C\CC/C(C)=C\COP(=O)([O-])O[C@@H]1O[C@H](CO)[C@@H](O)[C@H](O)[C@@H]1O
- trans,octa-cis-decaprenyl phosphate (MNXM1371455; chebi:65079), C50H81O4P, charge -2, SMILES CC(C)=CCC/C(C)=C/CC/C(C)=C\CC/C(C)=C\CC/C(C)=C\CC/C(C)=C\CC/C(C)=C\CC/C(C)=C\CC/C(C)=C\CC/C(C)=C\COP(=O)([O-])[O-]
- 1,6-alpha-D-Mannosyloligosaccharide (MNXM741497; seedM:cpd12511)
EC numbers: 2.4.1.199 (beta-mannosylphosphodecaprenol--mannooligosaccharide 6-mannosyltransferase)

The same reaction in each source database:
- ModelSEED rxn15574 (R06074): beta-D-Mannosylphosphodecaprenol = Decaprenol phosphate + 1,6-alpha-D-Mannosyloligosaccharide
